Feist2006_methanogenesis_OptiPyruvate (BioModels MODEL5662425708): Reactions with no subsystem (part 1 of 3)
Organism: Methanosarcina barkeri
602 reactions.

reaction | equation | compartment | EC | gene rule | PMID
alcohol dehydrogenase 2-propanol NADP | 2-Propanol + Nicotinamide adenine dinucleotide phosphate <-> Acetone + H+ + Nicotinamide adenine dinucleotide phosphate - reduced | cytosol | 1.1.1.80 | - | -
L-Isoleucine exchange | L-Isoleucine -> | extracellular | - | - | -
unknown degradation product of cbl1 for adocbl-HBI synthesis exchange | unknown degradation product of cbl1 for adocbl-HBI synthesis -> | extracellular | - | - | -
guanine deaminase | Guanine + H+ + H2O -> Ammonium + Xanthine | cytosol | 3.5.4.3 | - | -
xanthine phosphoribosyltransferase | 5-Phospho-alpha-D-ribose 1-diphosphate + Xanthine -> Diphosphate + Xanthosine 5 -phosphate | cytosol | 2.4.2.22, 2.4.2.8 | - | -
GMP synthase | ATP + Ammonium + Xanthosine 5 -phosphate -> AMP + GMP + 2 H+ + Diphosphate | cytosol | 6.3.5.2 | - | -
guanylate kinase GMP:ATP | ATP + GMP <-> ADP + GDP | cytosol | 2.7.4.8 | - | -
GMP synthase | ATP + L-Glutamine + H2O + Xanthosine 5 -phosphate -> AMP + L-Glutamate + GMP + 2 H+ + Diphosphate | cytosol | 6.3.5.2 | - | -
Glutamyl-tRNA synthetase | ATP + L-Glutamate + tRNA Glu -> AMP + L-Glutamyl-tRNA Glu + Diphosphate | cytosol | 6.1.1, 6.1.1.17, 6.1.1.24 | - | -
glutamyl-tRNA reductase | L-Glutamyl-tRNA Glu + H+ + Nicotinamide adenine dinucleotide phosphate - reduced -> L-Glutamate 1-semialdehyde + Nicotinamide adenine dinucleotide phosphate + tRNA Glu | cytosol | 1.2.1.70 | - | -
glutamate-1-semialdehyde aminotransferase | L-Glutamate 1-semialdehyde -> 5-Amino-4-oxopentanoate | cytosol | - | - | -
porphobilinogen synthase | 2 5-Amino-4-oxopentanoate -> H+ + 2 H2O + Porphobilinogen | cytosol | 4.2.1.24 | - | -
hydroxymethylbilane synthase | H2O + 4 Porphobilinogen -> Hydroxymethylbilane + 4 Ammonium | cytosol | 2.5.1.61, 4.3.1.8 | - | -
uroporphyrinogen-III synthase | Hydroxymethylbilane -> H2O + Uroporphyrinogen III | cytosol | 4.2.1.75 | - | -
uroporphyrinogen methyltransferase | 2 S-Adenosyl-L-methionine + Uroporphyrinogen III -> 2 S-Adenosyl-L-homocysteine + dihydrosirohydrochlorin + H+ | cytosol | 2.1.1.107 | - | -
_adenosylhomocysteinase | S-Adenosyl-L-homocysteine + H2O <-> Adenosine + L-Homocysteine | cytosol | - | - | -
adenosine kinase | Adenosine + ATP -> ADP + AMP + H+ | cytosol | 2.7.1.20, 2.7.1.74 | - | -
methionine synthase | 5-Methyltetrahydrofolate + L-Homocysteine -> H+ + L-Methionine + 5 6 7 8-Tetrahydrofolate | cytosol | 2.1.1.13 | - | -
methionine adenosyltransferase | ATP + H2O + L-Methionine -> S-Adenosyl-L-methionine + Phosphate + Diphosphate | cytosol | 2.5.1.6 | - | -
adenosylmethionine-8-amino-7-oxononanoate transaminase | 8-Amino-7-oxononanoate + S-Adenosyl-L-methionine <-> S-Adenosyl-4-methylthio-2-oxobutanoate + 7 8-Diaminononanoate | cytosol | 2.6.1.62 | - | -
dethiobiotin synthase | ATP + CO2 + 7 8-Diaminononanoate <-> ADP + Dethiobiotin + 3 H+ + Phosphate | cytosol | - | - | -
biotin synthase | Dethiobiotin + 2 Sulfur <-> Biotin + Hydrogen sulfide | cytosol | 2.8.1.6 | - | -
biotin- acetyl-CoA-carboxylase ligase | ATP + Biotin + H+ -> Biotinyl-5 -AMP + Diphosphate | cytosol | 6.2.1.11, 6.3.4.10, 6.3.4.11 | - | -
cysteine synthase reversible | O-Acetyl-L-serine + Hydrogen sulfide <-> Acetate + L-Cysteine + H+ | cytosol | - | - | -
acetate kinase | Acetate + ATP <-> Acetyl phosphate + ADP | cytosol | 2.7.2.1, 2.7.2.15 | - | -
acylphosphatase 2 | Acetyl phosphate + H2O -> Acetate + H+ + Phosphate | cytosol | 3.6.1.7 | - | -
_phosphotransacetylase | Acetyl-CoA + Phosphate <-> Acetyl phosphate + Coenzyme A | cytosol | 2.3.1.8 | - | -
sulfomethyl thiazolidine synthase | 2-sulfoacetaldehyde + L-Cysteine -> 2- sulfomethyl thiazolidine-4-carboxylic acid + H2O | cytosol | - | - | -
sulfoethylcysteine synthase | 2- sulfomethyl thiazolidine-4-carboxylic acid + H+ + Nicotinamide adenine dinucleotide - reduced -> Nicotinamide adenine dinucleotide + sulfoethylcysteine | cytosol | - | - | -
coenzyme M synthase | H2O + sulfoethylcysteine -> coenzyme m + Ammonium + Pyruvate | cytosol | - | - | -
Monomethylamine methyltransferase | coenzyme m + monomethylamine -> methylcoenzyme m + Ammonium | cytosol | 2.1.1.247, 2.1.1.248 | - | -
Methyl-coenzyme M reductase | coenzyme b + methylcoenzyme m -> methane + heterodisulfide | cytosol | - | - | -
Methylthiol: coenzyme M methyltransferase | coenzyme m + Dimethyl sulfide -> Methanethiol + methylcoenzyme m | cytosol | - | - | -
Dimethylamine methyltransferase | coenzyme m + dimethylamine -> methylcoenzyme m + monomethylamine | cytosol | 2.1.1.247, 2.1.1.249 | - | -
Trimethylamine methyltransferase | coenzyme m + trimethylamine -> dimethylamine + methylcoenzyme m | cytosol | 2.1.1.247, 2.1.1.250 | - | -
Methanol: coenzyme M methyltransferase | coenzyme m + Methanol -> H2O + methylcoenzyme m | cytosol | 2.1.1.246, 2.1.1.90 | - | -
Mb Biomass function 70 GAM | 0.002698 2-O- 3 -hydroxy phytanyl-3-O-phytanyl-sn-glycero-l-phosphoethanolamine + 0.01012 2-O- 3 -hydroxy phytanyl-3-O-phytanyl-sn-glycerol-1-phospho-3 -sn-glycerol + 0.01349 2-O- 3 -hydroxyl phytanyl-3-O-phytanyl-sn-glycero-1-phospho-myo-inositol + 0.01147 2-O- 3 -hydroxy phytanyl-3-O-phytanyl-sn-glycero-l-phosphoserine + 5e-05 Acetyl-CoA + 0.00474 Adenosylcobalamin-HBI + 0.5621 L-Alanine + 0.001 AMP + 0.3237 L-Arginine + 0.2638 L-Asparagine + 0.2638 L-Aspartate + 70.1846 ATP + 6e-06 Coenzyme A + 0.0005 coenzyme b + 0.02056 coenzyme m + 0.1379 CTP + 0.1002 L-Cysteine + 0.03312 dATP + 0.02153 dCTP + 0.02153 dGTP + 0.000674 2 3-O-phytanyl-sn-glycero-1-phosphoethanolamine + 0.000674 2 3-di-O-phytanyl-sn-glycerol-1-phospho-3 -sn-glycerol + 0.002698 2 3-O-phytanyl-sn-glycero-1-phospho-myo-inositol + 0.001349 2 3-O-phytanyl-sn-glycero-1-phosphoserine + 0.03312 dTTP + 5e-06 coenzyme F390 adenosine + 5e-06 coenzyme F390 guanosine + 4.3e-05 coenzyme ferredoxin 420-2 oxidized + 2.6e-05 coenzyme ferredoxin 420-3 + 0.000374 coenzyme ferredoxin 420-4 + 0.000299 coenzyme ferredoxin 420-5 + 1.1e-05 coenzyme ferredoxin 420-6 + 1e-06 coenzyme ferredoxin 420-7 + 0.002 coenzyme F430 + 0.01619 glucosaminyl archaetidyl-myo-inositol + 0.288 L-Glutamine + 0.288 L-Glutamate + 0.6704 Glycine + 0.01543 glycogen + 0.2222 GTP + 70 H2O + 0.02362 tetrahydrosarcinapterin + 0.1037 L-Histidine + 0.0047 sym-Homospermidine + 0.3179 L-Isoleucine + 0.493 L-Leucine + 0.3755 L-Lysine + 0.1682 L-Methionine + 0.00215 Nicotinamide adenine dinucleotide + 5e-05 Nicotinamide adenine dinucleotide - reduced + 0.00013 Nicotinamide adenine dinucleotide phosphate + 0.0004 Nicotinamide adenine dinucleotide phosphate - reduced + 0.2027 L-Phenylalanine + 0.2419 L-Proline + 0.0262 Putrescine + 0.2361 L-Serine + 3e-06 Succinyl-CoA + 6.1e-05 5 6 7 8-Tetrahydrofolate + 0.2776 L-Threonine + 0.0622 L-Tryptophan + 0.1509 L-Tyrosine + 0.1489 UTP + 0.4631 L-Valine -> 69.998 ADP + 69.9976 H+ + 70 Phosphate + 0.799 Diphosphate | cytosol | - | - | -
malic enzyme | L-Malate + Nicotinamide adenine dinucleotide <-> CO2 + Nicotinamide adenine dinucleotide - reduced + Pyruvate | cytosol | 1.1.1.38, 1.1.1.39 | - | -
L-lactate dehydrogenase | L-Lactate + Nicotinamide adenine dinucleotide <-> H+ + Nicotinamide adenine dinucleotide - reduced + Pyruvate | cytosol | 1.1.1.27 | - | -
Pyruvate phosphate dikinase. | ATP + Phosphate + Pyruvate -> AMP + H+ + Phosphoenolpyruvate + Diphosphate | cytosol | 2.7.9.1 | - | -
_enolase | D-Glycerate 2-phosphate <-> H2O + Phosphoenolpyruvate | cytosol | 4.2.1.11 | - | -
3-phosphoshikimate 1-carboxyvinyltransferase | Phosphoenolpyruvate + Shikimate 5-phosphate <-> 5-O- 1-Carboxyvinyl -3-phosphoshikimate + Phosphate | cytosol | 2.5.1.19 | - | -
chorismate synthase | 5-O- 1-Carboxyvinyl -3-phosphoshikimate -> chorismate + Phosphate | cytosol | 4.2.3.5 | - | -
chorismate mutase | chorismate -> Prephenate | cytosol | 5.4.99.5 | - | -
prephenate dehydratase | H+ + Prephenate -> CO2 + H2O + Phenylpyruvate | cytosol | 4.2.1.51, 4.2.1.91 | - | -
phenylalanine transaminase | 2-Oxoglutarate + L-Phenylalanine <-> L-Glutamate + Phenylpyruvate | cytosol | 2.6.1.1, 2.6.1.5, 2.6.1.57 | - | -
5-Oxoproline amidohydrolase ATP-hydrolysing | 5-Oxoproline + ATP + 2 H2O <-> ADP + L-Glutamate + H+ + Phosphate | cytosol | 3.5.2.9 | - | -
aspartate transaminase | 2-Oxoglutarate + L-Aspartate <-> L-Glutamate + Oxaloacetate | cytosol | 2.6.1.1 | - | -
glutamate 5-kinase | ATP + L-Glutamate -> ADP + L-Glutamate 5-phosphate | cytosol | 2.7.2.11 | - | -
glutamate-5-semialdehyde dehydrogenase | L-Glutamate 5-phosphate + H+ + Nicotinamide adenine dinucleotide - reduced -> L-Glutamate 5-semialdehyde + Nicotinamide adenine dinucleotide + Phosphate | cytosol | 1.2.1.41 | - | -
L-glutamate 5-semialdehyde dehydratase reversible | L-Glutamate 5-semialdehyde <-> 1-Pyrroline-5-carboxylate + H+ + H2O | cytosol | - | - | -
pyrroline-5-carboxylate reductase | 1-Pyrroline-5-carboxylate + 2 H+ + Nicotinamide adenine dinucleotide - reduced -> Nicotinamide adenine dinucleotide + L-Proline | cytosol | 1.5.1.2, 1.5.99.8 | - | -
Prolyl-tRNA synthetase | ATP + L-Proline + tRNA Pro -> AMP + Diphosphate + L-Prolyl-tRNA Pro | cytosol | 6.1.1.15 | - | -
Glutamyl-tRNA synthetase Gln | ATP + L-Glutamate + tRNA Gln -> AMP + L-Glutamyl-tRNA Gln + Diphosphate | cytosol | - | - | -
glutamyl-tRNA Gln amidotransferase | ATP + L-Glutamine + L-Glutamyl-tRNA Gln + H2O -> ADP + L-Glutaminyl-tRNA Gln + L-Glutamate + H+ + Phosphate | cytosol | 6.3.5.7 | - | -
isoleucine transaminase | 2-Oxoglutarate + L-Isoleucine <-> S -3-Methyl-2-oxopentanoate + L-Glutamate | cytosol | 2.6.1.42 | - | -
gamma-F420-0:gamma-L-glutamate ligase | coenzyme ferredoxin 420-0 + L-Glutamate + GTP -> coenzyme ferredoxin 420-1 + GDP + H+ + Phosphate | cytosol | 6.3.2.31 | - | -
gamma-F420-1:gamma-L-glutamate ligase | coenzyme ferredoxin 420-1 + L-Glutamate + GTP -> coenzyme ferredoxin 420-2 oxidized + GDP + H+ + Phosphate | cytosol | 6.3.2.34 | - | -
glucose 6-phosphate dehydrogenase F420-Dependent | coenzyme ferredoxin 420-2 oxidized + D-Glucose 6-phosphate -> 6-phospho-D-glucono-1 5-lactone + coenzyme ferredoxin 420-2 reduced | cytosol | - | - | -
tetrahydromethanopterin synthesis reaction 9 | 7 8-dihydropterin-6-ylmethyl-4- B-D-ribofuranosyl aminobenzene 5 -phosphate + coenzyme ferredoxin 420-2 reduced -> 7 8-dihydropterin-6-ylmethyl-1- 4-aminophenyl -1-deoxy-D-ribitol 5 -phosphate + coenzyme ferredoxin 420-2 oxidized | cytosol | - | - | -
tetrahydromethanopterin synthesis reaction 10 | 7 8-dihydropterin-6-ylmethyl-1- 4-aminophenyl -1-deoxy-D-ribitol 5 -phosphate + H2O -> 7 8-dihydropterin-6-ylmethyl-1- 4-aminophenyl -1-deoxy-D-ribitol + Phosphate | cytosol | - | - | -
tetrahydromethanopterin synthesis reaction 11 | 7 8-dihydropterin-6-ylmethyl-1- 4-aminophenyl -1-deoxy-D-ribitol + 5-Phospho-alpha-D-ribose 1-diphosphate -> 7 8-dihydropterin-6-ylmethyl-1- 4-aminophenyl -1-deoxy-5- 1-A-D-ribofuranosyl 5 -phosphate -D-ribitol + Diphosphate | cytosol | - | - | -
tetrahydromethanopterin synthesis reaction 12 | ATP + 7 8-dihydropterin-6-ylmethyl-1- 4-aminophenyl -1-deoxy-5- 1-A-D-ribofuranosyl 5 -phosphate -D-ribitol -> ADP + 7 8-dihydropterin-6-ylmethyl-1- 4-aminophenyl -1-deoxy-5- 1-A-D-ribofuranosyl 5 -diphosphate -D-ribitol | cytosol | - | - | -
tetrahydromethanopterin synthesis reaction 13 | ATP + 7 8-dihydropterin-6-ylmethyl-1- 4-aminophenyl -1-deoxy-5- 1-A-D-ribofuranosyl 5 -diphosphate -D-ribitol -> ADP + 7 8-dihydropterin-6-ylmethyl-1- 4-aminophenyl -1-deoxy-5- 1-A-D-ribofuranosyl 5 -triphosphate -D-ribitol | cytosol | - | - | -
tetrahydromethanopterin synthesis reaction 14 | S -2-Hydroxyglutarate + 7 8-dihydropterin-6-ylmethyl-1- 4-aminophenyl -1-deoxy-5- 1-A-D-ribofuranosyl 5 -triphosphate -D-ribitol -> didemethylated 7 8-dihydromethanopterin + Diphosphate | cytosol | - | - | -
tetrahydromethanopterin synthesis reaction 15 | S-Adenosyl-L-methionine + didemethylated 7 8-dihydromethanopterin -> S-Adenosyl-L-homocysteine + H+ + monomethylated 7 8-dihydromethanoterin | cytosol | - | - | -
tetrahydromethanopterin synthesis reaction 16 | S-Adenosyl-L-methionine + monomethylated 7 8-dihydromethanoterin -> S-Adenosyl-L-homocysteine + H+ + 7 8-dihydromethanopterin | cytosol | - | - | -
dihydromethanoterin reductase | coenzyme ferredoxin 420-2 reduced + 7 8-dihydromethanopterin -> coenzyme ferredoxin 420-2 oxidized + 5 6 7 8-tetrahydromethanopterin | cytosol | - | - | -
gamma-F420-2:gamma-L-glutamate ligase | coenzyme ferredoxin 420-2 oxidized + L-Glutamate + GTP -> coenzyme ferredoxin 420-3 + GDP + H+ + Phosphate | cytosol | - | - | -
gamma-F420-3:gamma-L-glutamate ligase | coenzyme ferredoxin 420-3 + L-Glutamate + GTP -> coenzyme ferredoxin 420-4 + GDP + H+ + Phosphate | cytosol | - | - | -
gamma-F420-4:gamma-L-glutamate ligase | coenzyme ferredoxin 420-4 + L-Glutamate + GTP -> coenzyme ferredoxin 420-5 + GDP + H+ + Phosphate | cytosol | - | - | -
gamma-F420-5:gamma-L-glutamate ligase | coenzyme ferredoxin 420-5 + L-Glutamate + GTP -> coenzyme ferredoxin 420-6 + GDP + H+ + Phosphate | cytosol | - | - | -
gamma-F420-6:gamma-L-glutamate ligase | coenzyme ferredoxin 420-6 + L-Glutamate + GTP -> coenzyme ferredoxin 420-7 + GDP + H+ + Phosphate | cytosol | - | - | -
coenzyme F420-dependent N 5 N 10 -methenyltetrahydrosarcinapterin dehydrogenase | coenzyme ferredoxin 420-2 reduced + methenyl-tetrahydrosarcinapterin <-> coenzyme ferredoxin 420-2 oxidized + H+ + N5 N10-methylene-5 6 7 8-tetrahydromethanopterin | cytosol | - | - | -
coenzyme F420-dependent N 5 N 10 -methenyltetrahydrosarcinapterin reductase | coenzyme ferredoxin 420-2 reduced + N5 N10-methylene-5 6 7 8-tetrahydromethanopterin <-> coenzyme ferredoxin 420-2 oxidized + N5-methyl-tetrahydrosarcinapterin | cytosol | - | - | -
coenzyme F390 synthetase ATP | ATP + coenzyme ferredoxin 420-2 oxidized -> coenzyme F390 adenosine + Diphosphate | cytosol | 2.7.7. | - | -
coenzyme F390 hydrolase ATP | coenzyme F390 adenosine + H2O -> AMP + coenzyme ferredoxin 420-2 oxidized + H+ | cytosol | - | - | -
F420 dependent NADP reductase | coenzyme ferredoxin 420-2 oxidized + H+ + Nicotinamide adenine dinucleotide phosphate - reduced <-> coenzyme ferredoxin 420-2 reduced + Nicotinamide adenine dinucleotide phosphate | cytosol | - | - | -
glutamate synthase F420 | 2-Oxoglutarate + coenzyme ferredoxin 420-2 reduced + L-Glutamine -> coenzyme ferredoxin 420-2 oxidized + 2 L-Glutamate | cytosol | - | - | -
coenzyme F390 synthetase GTP | coenzyme ferredoxin 420-2 oxidized + GTP -> coenzyme F390 guanosine + Diphosphate | cytosol | 2.7.7. | - | -
coenzyme F390 hydrolase GTP | coenzyme F390 guanosine + H2O -> coenzyme ferredoxin 420-2 oxidized + GMP + H+ | cytosol | - | - | -
dihydroorotic acid dehydrogenase f420 | S -Dihydroorotate + coenzyme ferredoxin 420-2 oxidized <-> coenzyme ferredoxin 420-2 reduced + Orotate | cytosol | - | - | -
F420H2 oxidase | 2 coenzyme ferredoxin 420-2 reduced + O2 <-> 2 coenzyme ferredoxin 420-2 oxidized + 2 H2O | cytosol | - | - | -
F420-Reducing Hydrogenase | coenzyme ferredoxin 420-2 oxidized + H2 -> coenzyme ferredoxin 420-2 reduced | cytosol | - | - | -
isopentenyl diphosphate isomerase type3 | coenzyme ferredoxin 420-2 oxidized + H+ + Isopentenyl diphosphate + Nicotinamide adenine dinucleotide - reduced -> Dimethylallyl diphosphate + coenzyme ferredoxin 420-2 reduced + Nicotinamide adenine dinucleotide | cytosol | - | - | -
_dimethylallyltranstransferase | Dimethylallyl diphosphate + Isopentenyl diphosphate -> Geranyl diphosphate + Diphosphate | cytosol | 2.5.1.1 | - | -
_geranyltranstransferase | Geranyl diphosphate + Isopentenyl diphosphate -> Farnesyl diphosphate + Diphosphate | cytosol | 2.5.1.10 | - | -
_farnesyltranstransferase | Farnesyl diphosphate + Isopentenyl diphosphate -> Geranylgeranyl diphosphate + Diphosphate | cytosol | 2.5.1.29 | - | -
digeranylgeranylglyceryl phosphate synthase | Geranylgeranyl diphosphate + S -3-O-geranylgeranylglyceryl phosphate -> digeranylgeranylglyceryl phosphate + Diphosphate | cytosol | - | - | -
CDP-2 3-di-O-geranylgeranyl-sn-glycerol synthase | CTP + digeranylgeranylglyceryl phosphate + H+ -> CDP-2 3-digeranylgeranyl-sn-glycerol + Diphosphate | cytosol | - | - | -
CDP-2 3-di-O-geranylgeranyl-sn-glyceroserine O-archaetidyltransferase | CDP-2 3-digeranylgeranyl-sn-glycerol + L-Serine -> CMP + 2 3-di-O-geranylgeranyl-sn-glyceroserine + H+ | cytosol | - | - | -
archaetidylserine hydrogenase | 2 3-di-O-geranylgeranyl-sn-glyceroserine + 8 H+ + 8 Nicotinamide adenine dinucleotide phosphate - reduced -> 2 3-O-phytanyl-sn-glycero-1-phosphoserine + 8 Nicotinamide adenine dinucleotide phosphate | cytosol | - | - | -
archaetidylserine decarboxylase | 2 3-O-phytanyl-sn-glycero-1-phosphoserine + H+ -> CO2 + 2 3-O-phytanyl-sn-glycero-1-phosphoethanolamine | cytosol | - | - | -
CDP-alcohol phosphatidyltransferase glycerol 1-phosphate | CDP-2 3-digeranylgeranyl-sn-glycerol + Glycerol 1-phosphate -> CMP + 2 3-di-O-geranyl-sn-glycerol-1-phospho-3 -sn-glycerol phosphate + H+ | cytosol | - | - | -
digeranyl-sn-glycerol-1-phospho-3 -sn-glycerol phosphatase | 2 3-di-O-geranyl-sn-glycerol-1-phospho-3 -sn-glycerol phosphate + H2O -> 2 3-di-O-geranyl-sn-glycerol-1-phospho-3 -sn-glycerol + Phosphate | cytosol | - | - | -
archaetidylglycerol hydrogenase | 2 3-di-O-geranyl-sn-glycerol-1-phospho-3 -sn-glycerol + 8 H+ + 8 Nicotinamide adenine dinucleotide phosphate - reduced -> 2 3-di-O-phytanyl-sn-glycerol-1-phospho-3 -sn-glycerol + 8 Nicotinamide adenine dinucleotide phosphate | cytosol | - | - | -
CDP-digeranyl-sn-glycero-myo-inositol 3-phosphatidyltransferase | CDP-2 3-digeranylgeranyl-sn-glycerol + myo-Inositol -> CMP + 2 3-di-O-geranyl-sn-glycero-1-phospho-myo-inositol + H+ | cytosol | - | - | -
archaetidylinositol hydrogenase | 2 3-di-O-geranyl-sn-glycero-1-phospho-myo-inositol + 8 H+ + 8 Nicotinamide adenine dinucleotide phosphate - reduced -> 2 3-O-phytanyl-sn-glycero-1-phospho-myo-inositol + 8 Nicotinamide adenine dinucleotide phosphate | cytosol | - | - | -
archaeatidylinositol N-acetylglucosaminyltransferase | 2 3-O-phytanyl-sn-glycero-1-phospho-myo-inositol + UDP-N-acetyl-D-glucosamine -> N-Acetyl-D-glucosaminyl archaetidylinositol + H+ + UDP | cytosol | - | - | -
N-acetylglucosaminylarchaeatidylinositol deacetylase | N-Acetyl-D-glucosaminyl archaetidylinositol + H2O -> Acetate + glucosaminyl archaetidyl-myo-inositol | cytosol | - | - | -
geranylgeranylglyceryl phosphate synthase | Geranylgeranyl diphosphate + Glycerol 1-phosphate -> S -3-O-geranylgeranylglyceryl phosphate + Diphosphate | cytosol | - | - | -
2-O- 3 -hydroxy geranyl-3-O-geranyl-sn-glycerol synthase | 3-hydroxy-geranylgeranyl diphosphate + S -3-O-geranylgeranylglyceryl phosphate -> 2-O- 3 -hydroxy geranyl-3-O-geranyl-sn-glycerol + Diphosphate | cytosol | - | - | -
CDP-2-O- 3 -hydroxy geranyl-3-O-geranyl-sn-glycerol synthase | 2-O- 3 -hydroxy geranyl-3-O-geranyl-sn-glycerol + CTP + H+ -> CDP-2-O- 3 -hydroxy geranyl-3-O-geranyl-sn-glycerol + Diphosphate | cytosol | - | - | -
CDP-digeranyl-sn-glycero-myo-inositol 3-phosphatidyltransferase 3 hydroxy | CDP-2-O- 3 -hydroxy geranyl-3-O-geranyl-sn-glycerol + myo-Inositol -> 2-O- 3 hydroxy geranyl-3-O-geranyl-sn-glycero-1-phospho-myo-inositol + CMP + H+ | cytosol | - | - | -
hydroxyarchaetidylinositol hydrogenase | 2-O- 3 hydroxy geranyl-3-O-geranyl-sn-glycero-1-phospho-myo-inositol + 7 H+ + 7 Nicotinamide adenine dinucleotide phosphate - reduced -> 2-O- 3 -hydroxyl phytanyl-3-O-phytanyl-sn-glycero-1-phospho-myo-inositol + 7 Nicotinamide adenine dinucleotide phosphate | cytosol | - | - | -
CDP-2-O- 3 -hydroxy geranyl-3-O-geranyl-sn-glyceroserine O-archaetidyltransferase | CDP-2-O- 3 -hydroxy geranyl-3-O-geranyl-sn-glycerol + L-Serine -> 2-O- 3 -hydroxy geranyl-3-O-geranyl-sn-glyceroserine + CMP + H+ | cytosol | - | - | -
hydroxyarchaetidylserine hydrogenase | 2-O- 3 -hydroxy geranyl-3-O-geranyl-sn-glyceroserine + 7 H+ + 7 Nicotinamide adenine dinucleotide phosphate - reduced -> 2-O- 3 -hydroxy phytanyl-3-O-phytanyl-sn-glycero-l-phosphoserine + 7 Nicotinamide adenine dinucleotide phosphate | cytosol | - | - | -
hydroxyarchaetidylserine decarboxylase | 2-O- 3 -hydroxy phytanyl-3-O-phytanyl-sn-glycero-l-phosphoserine + H+ -> 2-O- 3 -hydroxy phytanyl-3-O-phytanyl-sn-glycero-l-phosphoethanolamine + CO2 | cytosol | - | - | -
CDP-alcohol phosphatidyltransferase glycerol 1-phosphate hydroxy | CDP-2-O- 3 -hydroxy geranyl-3-O-geranyl-sn-glycerol + Glycerol 1-phosphate -> 2-O- 3 -hydroxy geranyl-3-O-geranyl-sn-glycerol-1-phospho-3 -sn-glycerol phosphate + CMP + H+ | cytosol | - | - | -
digeranyl-sn-glycerol-1-phospho-3 -sn-glycerol phosphatase hydroxy | 2-O- 3 -hydroxy geranyl-3-O-geranyl-sn-glycerol-1-phospho-3 -sn-glycerol phosphate + H2O -> 2-O- 3 -hydroxy geranyl-3-O-geranyl-sn-glycerol-1-phospho-3 -sn-glycerol + Phosphate | cytosol | - | - | -
hydroxyarchaetidylglycerol hydrogenase | 2-O- 3 -hydroxy geranyl-3-O-geranyl-sn-glycerol-1-phospho-3 -sn-glycerol + 7 H+ + 7 Nicotinamide adenine dinucleotide phosphate - reduced -> 2-O- 3 -hydroxy phytanyl-3-O-phytanyl-sn-glycerol-1-phospho-3 -sn-glycerol + 7 Nicotinamide adenine dinucleotide phosphate | cytosol | - | - | -
isopentenyl diphosphate isomerase type3 | coenzyme ferredoxin 420-2 oxidized + H+ + Isopentenyl diphosphate + Nicotinamide adenine dinucleotide phosphate - reduced -> Dimethylallyl diphosphate + coenzyme ferredoxin 420-2 reduced + Nicotinamide adenine dinucleotide phosphate | cytosol | - | - | -
orotate phosphoribosyltransferase | Orotidine 5 -phosphate + Diphosphate <-> Orotate + 5-Phospho-alpha-D-ribose 1-diphosphate | cytosol | 2.4.2.10 | - | -
nicotinate-nucleotide diphosphorylase carboxylating | 2 H+ + 5-Phospho-alpha-D-ribose 1-diphosphate + Quinolinate -> CO2 + Nicotinate D-ribonucleotide + Diphosphate | cytosol | 2.4.2.19 | - | -
nicotinate-nucleotide adenylyltransferase | ATP + H+ + Nicotinate D-ribonucleotide -> Deamino-NAD+ + Diphosphate | cytosol | - | - | -
NAD synthase nh3 | ATP + Deamino-NAD+ + Ammonium -> AMP + H+ + Nicotinamide adenine dinucleotide + Diphosphate | cytosol | 6.3.1.5, 6.3.5.1 | - | -
NAD synthase glutamine-hydrolysing | ATP + Deamino-NAD+ + L-Glutamine + H2O -> AMP + L-Glutamate + H+ + Nicotinamide adenine dinucleotide + Diphosphate | cytosol | 6.3.5.1 | - | -
N-acetylglutamate synthase | Acetyl-CoA + L-Glutamate -> N-Acetyl-L-glutamate + Coenzyme A + H+ | cytosol | 2.3.1.1 | - | -
acetylglutamate kinase | N-Acetyl-L-glutamate + ATP -> N-Acetyl-L-glutamyl 5-phosphate + ADP | cytosol | 2.7.2.8 | - | -
N-acetyl-g-glutamyl-phosphate reductase | N-Acetyl-L-glutamate 5-semialdehyde + Nicotinamide adenine dinucleotide phosphate + Phosphate <-> N-Acetyl-L-glutamyl 5-phosphate + H+ + Nicotinamide adenine dinucleotide phosphate - reduced | cytosol | 1.2.1.38 | - | -
ornithine transacetylase | N2-Acetyl-L-ornithine + L-Glutamate <-> N-Acetyl-L-glutamate + Ornithine | cytosol | 2.3.1.35 | - | -
ornithine cyclodeaminase | Ornithine -> Ammonium + L-Proline | cytosol | 4.3.1.12 | - | -
Ornithine Decarboxylase | H+ + Ornithine -> CO2 + Putrescine | cytosol | 4.1.1.17 | - | -
homospermidine synthase | 2 Putrescine -> sym-Homospermidine + Ammonium | cytosol | 2.5.1.44 | - | -
ornithine carbamoyltransferase | Carbamoyl phosphate + Ornithine <-> L-Citrulline + H+ + Phosphate | cytosol | 2.1.3.3 | - | -
argininosuccinate synthase | L-Aspartate + ATP + L-Citrulline -> AMP + N omega - L-Arginino succinate + H+ + Diphosphate | cytosol | 6.3.4.5 | - | -
argininosuccinate lyase | N omega - L-Arginino succinate <-> L-Arginine + Fumarate | cytosol | 4.3.2.1 | - | -
Arginyl-tRNA synthetase | L-Arginine + ATP + tRNA Arg -> AMP + L-Arginyl-tRNA Arg + Diphosphate | cytosol | 6.1.1.19 | - | -
arginine decarboxylase | L-Arginine + H+ -> Agmatine + CO2 | cytosol | 4.1.1.19 | - | -
_agmatinase | Agmatine + H2O -> Putrescine + Urea | cytosol | 3.5.3.11 | - | -
arginine deiminase | L-Arginine + H2O <-> L-Citrulline + Ammonium | cytosol | 3.5.3.6 | - | -
_fumarase | Fumarate + H2O <-> L-Malate | cytosol | 4.2.1.2 | - | -
malate dehydrogenase | L-Malate + Nicotinamide adenine dinucleotide -> H+ + Nicotinamide adenine dinucleotide - reduced + Oxaloacetate | cytosol | 1.1.1.299, 1.1.1.37 | - | -
citrate synthase | Acetyl-CoA + H2O + Oxaloacetate -> Citrate + Coenzyme A + H+ | cytosol | 2.3.3.1, 2.3.3.16, 2.3.3.3 | - | -
_aconitase | Citrate <-> Isocitrate | cytosol | 4.2.1.3 | - | -
isocitrate dehydrogenase NADP | Isocitrate + Nicotinamide adenine dinucleotide phosphate <-> 2-Oxoglutarate + CO2 + Nicotinamide adenine dinucleotide phosphate - reduced | cytosol | 1.1.1.42 | - | -
L-alanine transaminase | 2-Oxoglutarate + L-Alanine <-> L-Glutamate + Pyruvate | cytosol | 2.6.1.2 | - | -
dihydrofolate synthase | ATP + Dihydropteroate + L-Glutamate -> ADP + 7 8-Dihydrofolate + H+ + Phosphate | cytosol | 6.3.2.12, 6.3.2.17 | - | -
dihydrofolate reductase | 7 8-Dihydrofolate + H+ + Nicotinamide adenine dinucleotide phosphate - reduced <-> Nicotinamide adenine dinucleotide phosphate + 5 6 7 8-Tetrahydrofolate | cytosol | 1.5.1.3 | - | -
phosphoribosylglycinamide formyltransferase | 10-Formyltetrahydrofolate + N1- 5-Phospho-D-ribosyl glycinamide <-> N2-Formyl-N1- 5-phospho-D-ribosyl glycinamide + H+ + 5 6 7 8-Tetrahydrofolate | cytosol | 2.1.2.2 | - | -
phosphoribosylformylglycinamidine synthase | ATP + N2-Formyl-N1- 5-phospho-D-ribosyl glycinamide + L-Glutamine + H2O -> ADP + 2- Formamido -N1- 5-phospho-D-ribosyl acetamidine + L-Glutamate + H+ + Phosphate | cytosol | 6.3.5.3 | - | -
phosphoribosylaminoimidazole synthase | ATP + 2- Formamido -N1- 5-phospho-D-ribosyl acetamidine -> ADP + 5-amino-1- 5-phospho-D-ribosyl imidazole + 2 H+ + Phosphate | cytosol | 6.3.3.1 | - | -
4-amino-5-hydroxymethyl-2-methylpyrimidine synthetase | 5-amino-1- 5-phospho-D-ribosyl imidazole + 2 H+ -> 4-Amino-5-hydroxymethyl-2-methylpyrimidine + Glycolaldehyde + Phosphate | cytosol | - | - | -
hydroxymethylpyrimidine kinase ATP | 4-Amino-5-hydroxymethyl-2-methylpyrimidine + ATP -> 4-Amino-2-methyl-5-phosphomethylpyrimidine + ADP + H+ | cytosol | 2.7.1.49 | - | -
phosphomethylpyrimidine kinase | 4-Amino-2-methyl-5-phosphomethylpyrimidine + ATP -> 2-Methyl-4-amino-5-hydroxymethylpyrimidine diphosphate + ADP | cytosol | 2.7.4.7 | - | -
thiamine-phosphate diphosphorylase | 2-Methyl-4-amino-5-hydroxymethylpyrimidine diphosphate + 4-Methyl-5- 2-phosphoethyl -thiazole + H+ -> Diphosphate + Thiamin monophosphate | cytosol | 2.5.1.3 | - | -
thiamine kinase | ATP + Thiamin <-> ADP + H+ + Thiamin monophosphate | cytosol | - | - | -
thiamine-phosphate kinase | ATP + Thiamin monophosphate <-> ADP + Thiamine diphosphate | cytosol | - | - | -
phosphoribosylaminoimidazole carboxylase | 5-amino-1- 5-phospho-D-ribosyl imidazole + ATP + Bicarbonate -> 5-phosphoribosyl-5-carboxyaminoimidazole + ADP + H+ + Phosphate | cytosol | 6.3.4.18 | - | -
phosphoribosylaminoimidazole carboxylase mutase rxn | 5-amino-1- 5-phospho-D-ribosyl imidazole-4-carboxylate <-> 5-phosphoribosyl-5-carboxyaminoimidazole | cytosol | 5.4.99.18 | - | -
leucine transaminase | 2-Oxoglutarate + L-Leucine <-> 4-Methyl-2-oxopentanoate + L-Glutamate | cytosol | 2.6.1.42, 2.6.1.6, 2.6.1.67 | - | -
tyrosine transaminase | 2-Oxoglutarate + L-Tyrosine <-> 3- 4-Hydroxyphenyl pyruvate + L-Glutamate | cytosol | 2.6.1.1, 2.6.1.5, 2.6.1.57 | - | -
indolepyruvate ferredoxin oxidoreductase hydroxyphenylpyvurate | 3- 4-Hydroxyphenyl pyruvate + Coenzyme A + 2 ferredoxin oxidized 2 4Fe-4S <-> CO2 + 2 ferredoxin reduced 2 4Fe-4S + H+ + 4-Hydroxyphenylacetyl-CoA | cytosol | - | - | -
2-oxoisovalerate ferredoxin reductase | 3-Methyl-2-oxobutanoate + Coenzyme A + 2 ferredoxin oxidized 2 4Fe-4S <-> CO2 + 2 ferredoxin reduced 2 4Fe-4S + H+ + Isobutyryl-CoA | cytosol | - | - | -
formylmethanofuran dehydrogenase b | CO2 + 2 ferredoxin reduced 2 4Fe-4S + H+ + methanofuran b <-> 2 ferredoxin oxidized 2 4Fe-4S + formylmethanofuran b + H2O | cytosol | - | - | -
indolepyruvate ferredoxin oxidoreductase phenylpyvurate | Coenzyme A + 2 ferredoxin oxidized 2 4Fe-4S + Phenylpyruvate <-> CO2 + 2 ferredoxin reduced 2 4Fe-4S + H+ + Phenylacetyl-CoA | cytosol | - | - | -
carbon monoxide dehydrogenase / acetyl-CoA synthase | Acetyl-CoA + 2 ferredoxin oxidized 2 4Fe-4S + H2O + tetrahydrosarcinapterin <-> CO2 + Coenzyme A + 2 ferredoxin reduced 2 4Fe-4S + 2 H+ + N5-methyl-tetrahydrosarcinapterin | cytosol | - | - | -
2-oxoglutarate synthase reversible | 2-Oxoglutarate + Coenzyme A + 2 ferredoxin oxidized 2 4Fe-4S <-> CO2 + 2 ferredoxin reduced 2 4Fe-4S + H+ + Succinyl-CoA | cytosol | - | - | -
pyruvate synthase | Coenzyme A + 2 ferredoxin oxidized 2 4Fe-4S + Pyruvate <-> Acetyl-CoA + CO2 + 2 ferredoxin reduced 2 4Fe-4S + H+ | cytosol | - | - | -
glucosamine-1-phosphate N-acetyltransferase | Acetyl-CoA + D-Glucosamine 1-phosphate -> N-Acetyl-D-glucosamine 1-phosphate + Coenzyme A + H+ | cytosol | 2.3.1.157, 2.3.1.4 | - | -
UDP-N-acetylglucosamine diphosphorylase | N-Acetyl-D-glucosamine 1-phosphate + H+ + UTP -> Diphosphate + UDP-N-acetyl-D-glucosamine | cytosol | 2.7.7.23 | - | -
UDP-N-acetylglucosamine 2-epimerase | UDP-N-acetyl-D-glucosamine <-> UDP-N-acetyl-D-mannosamine | cytosol | 5.1.3.14 | - | -
UDP-N-acetyl-D-glucosamine 2-epimerase Hydrolysis | H2O + UDP-N-acetyl-D-glucosamine <-> N-Acetyl-D-mannosamine + H+ + UDP | cytosol | 3.2.1.183, 5.1.3.14, 5.1.3.7 | - | -
UDP-N-acetylglucosamine 1-carboxyvinyltransferase | Phosphoenolpyruvate + UDP-N-acetyl-D-glucosamine -> Phosphate + UDP-N-acetyl-3-O- 1-carboxyvinyl -D-glucosamine | cytosol | 2.5.1.7 | - | -
UDP-N-acetylenolpyruvoylglucosamine reductase | H+ + Nicotinamide adenine dinucleotide phosphate - reduced + UDP-N-acetyl-3-O- 1-carboxyvinyl -D-glucosamine -> Nicotinamide adenine dinucleotide phosphate + UDP-N-acetylmuramate | cytosol | 1.3.1.98 | - | -